Target: KLRD1
Organism: Homo sapiens
Identifier: Q13241
Protein name: Natural killer cells antigen CD94

Regulation collected from pathway and interaction resources:
- HLA-E (HLA class I histocompatibility antigen, alpha chain E) activates KLRD1 [CellTalkDB, Fantom5, HINT, HPMR, HPRD, Ramilowski2015, SPIKE, STRING, Wang, connectomeDB2020, iTALK; PMID 14734748, 9486650, 9815261, 9886400, 18083576, 18332182, 18448674, 16189514]
- HLA-G (HLA class I histocompatibility antigen, alpha chain G) activates KLRD1 [CellTalkDB, Fantom5, HINT, HPMR, HPRD, Ramilowski2015, SPIKE, Wang, connectomeDB2020, iTALK; PMID 9295021, 9405670, 18083576, 18332182, 18448674, 93, 16189514]
- HLA-B (HLA class I histocompatibility antigen, B alpha chain) activates KLRD1 [CellTalkDB, Cellinker, Fantom5, HPRD, Ramilowski2015, SPIKE, Wang, connectomeDB2020, iTALK; PMID 9295021, 9405670, 8046333, 16189514]
- B2M (Beta-2-microglobulin) acts on KLRD1 [CellTalkDB, EMBRACE, Fantom5, InnateDB, Reactome, STRING, iTALK; PMID 32196115, 18083576, 18448674]
- HLA-A (HLA class I histocompatibility antigen, A alpha chain) activates KLRD1 [Ramilowski2015, Wang; PMID 9295021, 9405670]
- HLA-C (HLA class I histocompatibility antigen, C alpha chain) activates KLRD1 [Ramilowski2015, Wang; PMID 9295021, 9405670]
- TYROBP (TYRO protein tyrosine kinase-binding protein) activates KLRD1 [InnateDB, Wang; PMID 15845448]
- Signalling regulators without a cited paper, each activates KLRD1: CD160, HLA-F, IFNG [Wang]
- AR (Androgen receptor) regulates transcription of KLRD1 [HTRIdb; PMID 20610535]
- FOXP3 (Forkhead box protein P3) regulates transcription of KLRD1 [HTRIdb; PMID 20554955]
- Small molecules without a cited paper, each acts on KLRD1: 126941 [CancerDrugsDB]
- Binding partners, no direction known: KLRC1 [BioGRID, HINT, HPMR, HPRD, InnateDB, IntAct, Lit-BM-17, Wang; PMID 9034158, 16237464, 18083576, 18332182, 18448674, 9486650, 8943374, 9485206, 32575403, 10320637]; KLRC2 [HPMR, HPRD, InnateDB, IntAct, Lit-BM-17, Wang; PMID 9486650, 10320637, 18448674, 32575403, 18083576, 8943374]; KLRC3 [HPMR, HPRD, Wang; PMID 8943374, 10201920]

Intercellular roles and location: adhesion, cell adhesion, cell surface, cell surface ligand, extracellular, intracellular, plasma membrane, plasma membrane transmembrane, receptor, transmembrane, transmembrane predicted